NKD2 (Homo sapiens): relations recorded in Comparative Toxicogenomics Database
Gene-to-gene relations here were derived automatically, often by joining two papers through a shared chemical. They need not mean that one gene acts on the other.

NKD2 has its expression controlled by INS [PMID 28628672].
NKD2 is affected by 17beta-estradiol [PMID 31614463]; 2,3,7,8-tetrachlorodibenzodioxine [PMID 20106945, 21632981, 26238291, 31536130, 36370075]; 3-isobutyl-1-methyl-7H-xanthine [PMID 28628672]; 5-aza-2'-deoxycytidine [PMID 23300844]; Arsenic [PMID 25304211]; Arsenic Trioxide [PMID 19128835]; FR900359 [PMID 37730182]; N(alpha)-methyl-L-tryptophan [PMID 31054353]; N-methyl-4-phenylpyridinium [PMID 24810058, 28801915]; O-methyleugenol [PMID 32234424]; Shikonin [PMID 37268198]; acrylamide [PMID 32763439]; aflatoxin B1 [PMID 21641981, 32234424]; aldehyde [PMID 25014914]; all-trans-retinoic acid [PMID 33167477]; aristolochic acid A [PMID 33212167]; benzo[a]pyrene [PMID 20106945, 27901495, 30453624, 32234424]; butanal [PMID 26079696]; calcitriol [PMID 26485663]; cisplatin [PMID 23300844, 27392435]; cyclosporin A [PMID 25562108]; dexamethasone [PMID 28628672]; entinostat [PMID 27188386]; indometacin [PMID 28628672]; leflunomide [PMID 28988120].
NKD2 is affected by paracetamol [PMID 29067470, 33387578]; pentanal [PMID 26079696]; propanal [PMID 26079696]; quercetin [PMID 21632981]; rotenone [PMID 29955902]; silicon dioxide [PMID 23806026, 25895662, 34973136]; sunitinib [PMID 31533062]; urethane [PMID 28818685]; valproic acid [PMID 25979313, 28001369, 29154799].